Pmch (MGI:MGI:97629)
GO-CAM causal activity model. Organism: Mus musculus.

Other statements:
- Pmch (located in nucleus) [PMID 8724342]